NAD(+) biosynthesis in Bacillus cereus (strain Q1)

Class: Cofactor biosynthesis

Sub-pathway: deamido-NAD(+) from nicotinate D-ribonucleotide
Step 1 of 1: Probable nicotinate-nucleotide adenylyltransferase, gene nadD (BCQ_4118), UniProt B9IY99, EC 2.7.7.18
  nicotinate beta-D-ribonucleotide + ATP + H(+) = deamido-NAD(+) + diphosphate [RHEA:22860]
  Function: Catalyzes the reversible adenylation of nicotinate mononucleotide (NaMN) to nicotinic acid adenine dinucleotide (NaAD).
  Evidence for the pathway: by sequence model

Sub-pathway: NAD(+) from deamido-NAD(+) (ammonia route)
Step 1 of 1: NH(3)-dependent NAD(+) synthetase, gene nadE (BCQ_1979), UniProt B9IXY1, EC 6.3.1.5
  deamido-NAD(+) + NH4(+) + ATP = AMP + diphosphate + NAD(+) + H(+) [RHEA:21188]
  Function: Catalyzes the ATP-dependent amidation of deamido-NAD to form NAD. Uses ammonia as a nitrogen source.
  Evidence for the pathway: by sequence model

Sub-pathway: quinolinate from iminoaspartate
Step 1 of 1: Quinolinate synthase, gene nadA (BCQ_4216), UniProt B9IZ04, EC 2.5.1.72
  iminosuccinate + dihydroxyacetone phosphate => quinolinate + phosphate + 2 H2O + H(+) [RHEA:25888]
  Cofactors: [4Fe-4S] cluster
  Location: Cytoplasm
  Evidence for the pathway: by sequence model
